Pathway: IMP biosynthesis via de novo pathway
Organism: Corynebacterium efficiens (strain DSM 44549 / YS-314 / AJ 12310 / JCM 11189 / NBRC 100395)

Class: Purine metabolism

Sub-pathway: 5-amino-1-(5-phospho-D-ribosyl)imidazole-4-carboxamide from 5-amino-1-(5-phospho-D-ribosyl)imidazole-4-carboxylate
Step 1 of 2: Phosphoribosylaminoimidazole-succinocarboxamide synthase, gene purC (CE2487), UniProt Q8FML6, EC 6.3.2.6
  5-amino-1-(5-phospho-D-ribosyl)imidazole-4-carboxylate + L-aspartate + ATP = (2S)-2-[5-amino-1-(5-phospho-beta-D-ribosyl)imidazole-4-carboxamido]succinate + ADP + phosphate + 2 H(+) [RHEA:22628]
  Evidence for the pathway: by sequence model

Sub-pathway: 5-formamido-1-(5-phospho-D-ribosyl)imidazole-4-carboxamide from 5-amino-1-(5-phospho-D-ribosyl)imidazole-4-carboxamide (10-formyl THF route)
Step 1 of 1: Bifunctional purine biosynthesis protein PurH, gene purH (CE0937), UniProt Q8FR29, EC 2.1.2.3, 3.5.4.10
  (6R)-10-formyltetrahydrofolate + 5-amino-1-(5-phospho-beta-D-ribosyl)imidazole-4-carboxamide = 5-formamido-1-(5-phospho-D-ribosyl)imidazole-4-carboxamide + (6S)-5,6,7,8-tetrahydrofolate [RHEA:22192]
  IMP + H2O = 5-formamido-1-(5-phospho-D-ribosyl)imidazole-4-carboxamide [RHEA:18445]
  Evidence for the pathway: by sequence model

Sub-pathway: IMP from 5-formamido-1-(5-phospho-D-ribosyl)imidazole-4-carboxamide
Step 1 of 1: Bifunctional purine biosynthesis protein PurH, gene purH (CE0937), UniProt Q8FR29, EC 2.1.2.3, 3.5.4.10
  (6R)-10-formyltetrahydrofolate + 5-amino-1-(5-phospho-beta-D-ribosyl)imidazole-4-carboxamide = 5-formamido-1-(5-phospho-D-ribosyl)imidazole-4-carboxamide + (6S)-5,6,7,8-tetrahydrofolate [RHEA:22192]
  IMP + H2O = 5-formamido-1-(5-phospho-D-ribosyl)imidazole-4-carboxamide [RHEA:18445]
  Evidence for the pathway: by sequence model

Sub-pathway: N(2)-formyl-N(1)-(5-phospho-D-ribosyl)glycinamide from N(1)-(5-phospho-D-ribosyl)glycinamide (formate route)
Step 1 of 1: Formate-dependent phosphoribosylglycinamide formyltransferase, gene purT (CE2594), UniProt Q8FMB3, EC 6.3.1.21
  N(1)-(5-phospho-beta-D-ribosyl)glycinamide + formate + ATP => N(2)-formyl-N(1)-(5-phospho-beta-D-ribosyl)glycinamide + ADP + phosphate + H(+) [RHEA:24829]
  Evidence for the pathway: by sequence model

Sub-pathway: 5-amino-1-(5-phospho-D-ribosyl)imidazole from N(2)-formyl-N(1)-(5-phospho-D-ribosyl)glycinamide
Step 1 of 2: Phosphoribosylformylglycinamidine synthase subunit PurL, gene purL (CE2480), UniProt Q8FMM3, EC 6.3.5.3
  N(2)-formyl-N(1)-(5-phospho-beta-D-ribosyl)glycinamide + L-glutamine + ATP + H2O = 2-formamido-N(1)-(5-O-phospho-beta-D-ribosyl)acetamidine + L-glutamate + ADP + phosphate + H(+) [RHEA:17129]
  Location: Cytoplasm
  Function: Part of the phosphoribosylformylglycinamidine synthase complex involved in the purines biosynthetic pathway. Catalyzes the ATP-dependent conversion of formylglycinamide ribonucleotide (FGAR) and glutamine to yield formylglycinamidine ribonucleotide (FGAM) and glutamate. The FGAM synthase complex is composed of three subunits. PurQ produces an ammonia molecule by converting glutamine to glutamate. PurL transfers the ammonia molecule to FGAR to form FGAM in an ATP-dependent manner. PurS interacts with PurQ and PurL and is thought to assist in the transfer of the ammonia molecule from PurQ to PurL.
  Evidence for the pathway: by sequence model
Step 1 of 2: Phosphoribosylformylglycinamidine synthase subunit PurQ, gene purQ (CE2481), UniProt Q8FMM2, EC 6.3.5.3, 3.5.1.2
  N(2)-formyl-N(1)-(5-phospho-beta-D-ribosyl)glycinamide + L-glutamine + ATP + H2O = 2-formamido-N(1)-(5-O-phospho-beta-D-ribosyl)acetamidine + L-glutamate + ADP + phosphate + H(+) [RHEA:17129]
  L-glutamine + H2O = L-glutamate + NH4(+) [RHEA:15889]
  Location: Cytoplasm
  Evidence for the pathway: by sequence model
